TPTE2P3 (Homo sapiens): relations recorded in Comparative Toxicogenomics Database

TPTE2P3 is affected by bisphenol A [PMID 31601247]; malathion [PMID 37047231]; permethrin [PMID 37047231].